iEcE24377_1341: Intracellular demand
Organism: Escherichia coli O139:H28 str. E24377A
7 reactions.

Boundary reactions, cytosol, leaves the system: P-Cresol; 5'-deoxyribose; Aminoacetaldehyde; S-Adenosyl-4-methylthio-2-oxobutanoate; (2R,4S)-2-methyl-2,3,3,4-tetrahydroxytetrahydrofuran; Oxamate.

Boundary reactions, periplasm, leaves the system: 2 3 2'3' Tetrakis beta hydroxymyristoyl D glucosaminyl 1 6 beta D glucosamine 1 4' bisphosphate.